EC 4.2.3.141: sclareol synthase

Reaction catalysed:
- 8-hydroxycopalyl diphosphate + H2O = sclareol + diphosphate
Comments:
- Isolated from the plant Salvia sclarea (clary sage).
- Originally thought to be synthesized in one step from geranylgeranyl diphosphate it is now known to require two enzymes, EC 4.2.1.133 and EC 4.2.3.141.
- Sclareol is used in perfumery.
- Formerly EC 3.1.7.4.
Class: Lyases (EC 4.-.-.-) > Carbon-oxygen lyases (EC 4.2.-.-) > Acting on phosphates (EC 4.2.3.-)
Rhea reactions: 8-hydroxycopalyl diphosphate + H2O = sclareol + diphosphate (RHEA:34459)
Pathways recorded on its proteins:
- Secondary metabolite biosynthesis; terpenoid biosynthesis (1)

Swiss-Prot proteins (1 in 1 organisms):
- Salvia sclarea (Clary sage): SCS (G8GJ94)
